(2E,21Z,24Z,27Z,30Z)-hexatriacontapentaenoyl-CoA (cpd40727) in ModelSEED biochemistry

formula C57H92N7O17P3S, charge -4; SMILES CCCCC/C=C\C/C=C\C/C=C\C/C=C\CCCCCCCCCCCCCCCCC/C=C/C(=O)SCCNC(=O)CCNC(=O)[C@H](O)C(C)(C)COP(=O)([O-])OP(=O)([O-])OC[C@H]1O[C@@H](n2cnc3c(N)ncnc32)[C@H](O)[C@@H]1OP(=O)([O-])[O-]; InChIKey FLCCMDDFGTYXEW-PGAAPNDCSA-J

Synonyms: (2E,21Z,24Z,27Z,30Z)-hexatriacontapentaenoyl-coenzyme A(4-); 2trans,21cis,24cis,27cis,30cis-hexatriacontapentaenoyl-CoA(4-); 3'-phosphonatoadenosine 5'-{3-[(3R)-4-({3-[(2-{[(2E,21Z,24Z,27Z,30Z)-hexatriaconta-2,21,24,27,30-pentaenoyl]sulfanyl}ethyl)amino]-3-oxopropyl}amino)-3-hydroxy-2,2-dimethyl-4-oxobutyl] diphosphate}

ChEBI 76438

Formed in:
- (3R)-hydroxy-(21Z,24Z,27Z,30Z)-hexatriacontatetraenoyl-CoA <=> H2O + (2E,21Z,24Z,27Z,30Z)-hexatriacontapentaenoyl-CoA (rxn50981)
Consumed in:
- NADPH + H+ + (2E,21Z,24Z,27Z,30Z)-hexatriacontapentaenoyl-CoA => NADP + (21Z,24Z,27Z,30Z)-hexatriacontatetraenoyl-CoA (rxn50982)